MNXR114297: L-glutamate:2-aminobutanoate gamma-ligase (ADP-forming)

Reaction: gamma-L-glutamyl-(2S)-2-aminobutanoate (MNXM164790) + H(+) (MNXM1) + ADP (MNXM40333) + phosphate (MNXM9) = (2S)-2-aminobutanoate (MNXM17054) + ATP (MNXM3) + L-glutamate (MNXM741173)
Mass and charge balanced.
Compounds:
- gamma-L-glutamyl-(2S)-2-aminobutanoate (MNXM164790; chebi:189406), C9H15N2O5, charge -1, SMILES CC[C@H](NC(=O)CC[C@H]([NH3+])C(=O)[O-])C(=O)[O-]
- H(+) (MNXM1; mnx:PROTON), H, charge 1, SMILES [H+]
- ADP (MNXM40333; chebi:456216), C10H12N5O10P2, charge -3, SMILES NC1=NC=NC2=C1N=CN2[C@@H]1O[C@H](COP(=O)([O-])OP(=O)([O-])[O-])[C@@H](O)[C@H]1O
- phosphate (MNXM9; chebi:43474), HO4P, charge -2, SMILES [H]OP(=O)([O-])[O-]
- (2S)-2-aminobutanoate (MNXM17054; chebi:74359), C4H9NO2, charge 0, SMILES CC[C@H]([NH3+])C(=O)[O-]
- ATP (MNXM3; chebi:30616), C10H12N5O13P3, charge -4, SMILES NC1=NC=NC2=C1N=CN2[C@@H]1O[C@H](COP(=O)([O-])OP(=O)([O-])OP(=O)([O-])[O-])[C@@H](O)[C@H]1O
- L-glutamate (MNXM741173; chebi:29985), C5H8NO4, charge -1, SMILES [NH3+][C@@H](CCC(=O)[O-])C(=O)[O-]
EC numbers: 6.3.2.2 (glutamate--cysteine ligase)

The same reaction in each source database:
- KEGG R10993 (L-glutamate:2-aminobutanoate gamma-ligase (ADP-forming)): ATP + L-Glutamate + (S)-2-Aminobutanoate <=> ADP + Orthophosphate + gamma-L-Glutamyl-L-2-aminobutyrate
- MetaCyc RXN-20400: L-glutamate + (S)-2-aminobutanoate + ATP => gamma-L-glutamyl-(S)-2-aminobutanoate + ADP + phosphate + H+
- Rhea 72067: (2S)-2-aminobutanoate + L-glutamate + ATP = gamma-L-glutamyl-(2S)-2-aminobutanoate + ADP + phosphate + H(+)
